# O-antigen biosynthesis locus of Escherichia albertii (PUL0449)

Experimentally studied polysaccharide utilization locus (dbCAN-PUL).
Substrate: O-antigen
Direction: biosynthesis
Organism: Escherichia albertii
Genome: KY574598, 1-15691
Loci: ARO73527.1-ARO73539.1
Evidence: sequence homology analysis, sugar utilization assay, NMR
PMID: 28672166
CAZyme families: GT4,GT2,GT4
Paper: Structures and gene clusters of the O-antigens of Escherichia albertii O3, O4, O6, and O7. 28672166, Carbohydr Res. 2017 Sep 8;449:17-22. doi: 10.1016/j.carres.2017.06.008. Epub 2017 Jun 17.

The O-specific polysaccharides (OPSs) called O-antigens were obtained by mild acid degradation of the lipopolysaccharides of Escherichia albertii serotypes O3, O4, O6, and O7 and studied by sugar analysis along with 1D and 2D (1)H and (13)C NMR spectroscopy. The following structure was established for the OPS of E. albertii O4, which, to our knowledge, is unique among known bacterial polysaccharide structures: -->2)-alpha-l-Rhap-(1 --> 2)-alpha-l-Fucp-(1 --> 2)-beta-d-Galp-(1 --> 3)-alpha-d-GalpNAc-(1 --> 3)-beta-d-GlcpNAc-(1--> The OPS structure of the strain of E. albertii O7 studied was identical to that of strain LMG 20973 (= Albert 10457), whose structure has been reported earlier (R. Eserstam et al. Eur. J. Biochem. 269 (2002) 3289-3295). E. albertii O3 and O6 shared the OPS structures with Escherichia coli O181 and O3, respectively, except for the lack of O-acetylation in E. albertii O3, which is present in E. coli O181. The gene clusters driving the O-antigen biosynthesis of the E. albertii strains were sequenced, the genes were annotated by comparison with sequences in the available databases, and the predicted functions of the encoded proteins were found to be consistent with the OPS structures established. In accordance with the relatedness of the OPS structures, the O-antigen gene clusters of E. albertii O3 and O6 contain the same genes and have the same organization as those of E. coli O181 and O3, the entire gene clusters being 83% and 98% identical, respectively.

Genes in order:

ARO73527.1, 1-894 (+)
transposase, 1429-2490 (+)
ARO73529.1, 2677-3840 (+): CAZyme, GT4
Wzx, 4691-6205 (+)
ARO73531.1, 6187-7356 (+)
Wzy, 7353-8438 (+)
ARO73533.1, 8445-9458 (+): transporter, TC 9.B.18.2.1
UDP-2-acetamido-2%2C6-dideoxy-L-lyxo-4-hexulose, 9471-10340 (+)
wclT, 10330-10797 (+)
ARO73536.1, 10832-11629 (+): CAZyme, GT2 + GT2_Glycos_transf_2
ARO73537.1, 11632-12750 (+): CAZyme, GT4
ARO73538.1, 12870-14276 (+)
ARO73539.1, 14525-15691 (+)